RHEA:74439: a 1-acyl-sn-glycero-3-phosphoethanolamine(out) + H(+)(out) = a 1-acyl-sn-glycero-3-phosphoethanolamine(in) + H(+)(in)

Participants:
- a 1-acyl-sn-glycero-3-phosphoethanolamine [1-acyl-sn-glycero-3-phosphoethanolamine zwitterion] (outside): CHEBI:64381; formula C6H13NO7PR, charge 0; SMILES [1*]C(=O)OC[C@@H](O)COP(=O)([O-])OCC[NH3+]
- H(+) [hydron] (outside): CHEBI:15378; formula H, charge 1; SMILES [H+]
- a 1-acyl-sn-glycero-3-phosphoethanolamine [1-acyl-sn-glycero-3-phosphoethanolamine zwitterion] (inside): CHEBI:64381; formula C6H13NO7PR, charge 0; SMILES [1*]C(=O)OC[C@@H](O)COP(=O)([O-])OCC[NH3+]
- H(+) [hydron] (inside): CHEBI:15378; formula H, charge 1; SMILES [H+]
Reaction SMILES (left to right): [1*]C(=O)OC[C@@H](O)COP(=O)([O-])OCC[NH3+].[H+]>>[1*]C(=O)OC[C@@H](O)COP(=O)([O-])OCC[NH3+].[H+]
Status: approved, transport across a membrane, chemically balanced.
General form of 1 reaction(s):
- 1-(9Z-octadecenoyl)-sn-glycero-3-phosphoethanolamine(out) + H(+)(out) = 1-(9Z-octadecenoyl)-sn-glycero-3-phosphoethanolamine(in) + H(+)(in) (RHEA:74415)

Enzymes curated in Swiss-Prot (7 proteins, 7 organisms):
- Homo sapiens (Human): SPNS1, Protein spinster homolog 1 (Q9H2V7; experimental; PMID:36161949, PMID:37075117)
- Mus musculus (Mouse): Spns1, Protein spinster homolog 1 (Q8R0G7; experimental; PMID:36161949)
- Bos taurus (Bovine): SPNS1, Protein spinster homolog 1 (Q08DX7; by similarity)
- Danio rerio (Zebrafish) (Brachydanio rerio): spns1, Protein spinster homolog 1 (Q7ZU13; by similarity)
- Rattus norvegicus (Rat): Spns1, Protein spinster homolog 1 (Q2YDU8; by similarity)
- Xenopus laevis (African clawed frog): spns1, Protein spinster homolog 1 (Q5XGK0; by similarity)
- Xenopus tropicalis (Western clawed frog) (Silurana tropicalis): spns1, Protein spinster homolog 1 (A8WGF7; by similarity)

Literature: PMID:36161949
